Figure shows the pharmacological effects of ulinastatin
Research progress of ulinastatin in the treatment of liver diseases. Shangping Fang, et al. Int J Clin Exp Pathol. 2020;13(11):2720-2726. PMC7716140, F1

The figure shows the pharmacological effects of ulinastatin. UTI: ulinastatin; LPS: lipopolysaccharide; MyD88: myeloid differentiation primary response gene 88; IκB: inhibitor of nuclear factor kappa-B kinase; NF-κB: nuclear factor kappa-B kinase; TNF-α: tumor necrosis factor-α; IL-6: interleukin-6; TNF: tumor necrosis factor; TNFR: tumor necrosis factor receptor; Bcl-2: B-cell lymphoma 2; Bax: Bcl-2 associated x; Cytc: cytochrome-c; ①. UTI can reduce the release of inflammatory mediators TNF-α and IL-6 by inhibiting the protein expression of TLR4, MyD88, and NF-κB, thereby attenuating the acute lung injury induced by LPS. ②. For the apoptosis pathway stimulated by TNF. UTI can up-regulate Bcl-2 and down-regulate Bax, leading to down-regulation of the ratio of Bax/Bcl-2, decreased cytochrome c release, decreased caspase3 activation, and decreased apoptosis response. ③. UTI can inhibit endogenous proteases (trypsin, chymotrypsin, and elastase) and increase neutral protease activity. The activation of the neutral protease can significantly enhance collagenase activity and thus increase the islet yield. ④. UTI can inhibit the excessive conversion of prothrombin into thrombin and reduce thrombin-antithrombin complex (TAT) and P-selectin production to regulate blood coagulation function effectively. ⑤. UTI can prevent immunosuppression by increasing the ratio of CD3+ and CD4+ lymphocytes, reducing CD8+ lymphocytes’ rate, thereby increasing the proportion of CD4+/CD8+.

Text mining of the figure suggests these Homo sapiens genes: TLR4, MYD88, BAX, CD4
